# GDP-L-fucose + nLc6Cer <=> GDP + VI2Fuc-nLc6
KEGG reaction R06035

Equation
GDP-L-fucose + nLc6Cer <=> GDP + VI2Fuc-nLc6

Pathways
  Glycosphingolipid biosynthesis - lacto and neolacto series (map00601)

Enzymes
  type 1 galactoside alpha-(1,2)-fucosyltransferase (EC 2.4.1.69)

Orthologs
  galactoside 2-L-fucosyltransferase 1/2 (FUT1_2, K00718): human FUT1, FUT2
